Caption: SCHOOL model of T-cell receptor signaling. A schematic representation of the SCHOOL-based molecular mechanisms of T-cell receptor (TCR) signaling. Immunoreceptor tyrosine-based activation motifs (ITAMs) are shown as gray rectangles. TCR-CD3-ζ components are represented as whole polypeptides and as a simplified axial view. All interchain interactions in intermediate complexes are shown by dotted arrows reflecting their transition state. Circular arrow indicates ligand-induced receptor reorientation. Interaction with multivalent ligand (not shown) clusters the receptors and pushes them to reorientate (I) and bring signaling subunits into a correct relative orientation and in sufficient proximity in the formed receptor oligomer (for illustrative purposes, receptor dimer is shown), thus starting the trans-homointeractions between ζ molecules (II). Then, two alternative pathways can take a place depending on the nature of activating stimuli. First is going through a stage IV resulting in formation of ζ2 dimer (dimer of dimers) and phosphorylation of the ζ ITAM tyrosines, thus triggering downstream signaling events. Then, the signaling ζ oligomers formed subsequently dissociate from the TCR-CD3 complex, resulting in internalization of the remaining engaged TCR-CD3 complexes (VII). This pathway leads to partial (or incomplete) T cell activation. Alternatively, the intermediate complex formed at the stage II can undergo further rearrangements, starting trans-homointeractions between CD3 proteins (III) and resulting in formation of an oligomeric intermediate. Again, the stages I, II and III can be reversible or irreversible depending on interreceptor proximity and relative orientation of the receptors in TCR dimers/oligomers as well as on time duration of the TCR-ligand contact and lifetime of the receptor in TCR dimers/oligomers that generally correlate with the nature of the stimulus and its specificity and affinity/avidity. Next, in the signaling oligomers formed (III), the ITAM tyrosines undergo phosphorylation by PTKs that leads to generation of the activation signal, dissociation of signaling oligomers and internalization of the remaining engaged TCRαβ chains (VIII, XI). This pathway provides at least two different activation signals from the ζ and CD3 signaling oligomers (signals A and B), respectively, and results in full T-cell activation. The distinct signaling through ζ and CD3 oligomers (or through various combinations of signaling chains in CD3 oligomeric structures) might be also responsible for distinct functions such as T-cell proliferation, effector functions, T-cell survival, pathogen clearance, TCR anergy, etc. In addition, the signaling oligomers formed can sequentially interact with the signaling subunits of nonengaged TCRs resulting in formation of higher-order signaling oligomers, thus amplifying and propagating the activation signal (not shown). Also, this leads to the release and subsequent internalization of the remaining nonengaged TCR complexes and/or TCRαβ chains (not shown). Abbreviations: PTK, protein tyrosine kinase. Phosphate groups are shown as filled gray circles.
Paper: New therapeutic strategies targeting transmembrane signal transduction in the immune system. Alexander B Sigalov. Cell Adh Migr. 2010 Apr-Jun;4(2):255-267. PMC2900623, F3
Pathway figure: SCHOOL model of T-cell receptor signaling
